Vinylidene chloride (cpd09766) in ModelSEED biochemistry

formula C2H2Cl2, charge 0, mass 96.0; SMILES C=C(Cl)Cl; InChIKey LGXVIGDEPROXKC-UHFFFAOYSA-N

Synonyms: 1,1,-dichloroethene; 1,1-DCE; 1,1-Dichloroethylene; 1,1-dichloroethene; vinylidene dichloride

KEGG C14039; MetaCyc 11-DCE; ChEBI 34031

Formed in:
- H+ + Cl- + Chloroethylene + Acceptor <=> Vinylidene chloride + Donor-H2 (rxn46364)
Consumed in:
- NADPH + O2 + H+ + Vinylidene chloride => H2O + NADP + 2,2-Dichloroacetaldehyde (rxn04891, EC 1.14.14.1)
- NADPH + O2 + H+ + Vinylidene chloride => H2O + NADP + 2,2-Dichlorooxirane (rxn04892, EC 1.14.14.1)
- NADPH + O2 + H+ + Vinylidene chloride => H2O + NADP + Chloroacetyl chloride (rxn04893, EC 1.14.14.1)
- H+ + Vinylidene chloride + Donor-H2 <=> Cl- + Chloroethylene + Sulfur-Acceptors (rxn56441)